Mir381 (MGI:MGI:3619391)
Organism: Mus musculus
Type: Gene Ontology causal activity model

Annotated activities:
- Mir381 acts causally upstream of or within long-term synaptic potentiation [PMID 25858512]
- Mir381 acts causally upstream of or within cellular response to leukemia inhibitory factor [PMID 20439489]
- Mir381 acts causally upstream of or within cellular response to lipopolysaccharide [PMID 21247879]